MNXR168584: reaction in the MetaNetX namespace

Reaction: (3E)-hexenoyl-CoA + NADP(+) = H(+) + NADPH + (2E,4E)-hexadienoyl-CoA
Mass and charge balanced.
Compounds:
- (3E)-hexenoyl-CoA (MNXM1364159; chebi:84790), C27H40N7O17P3S, charge -4, SMILES CC/C=C/CC(=O)SCCNC(=O)CCNC(=O)[C@H](O)C(C)(C)COP(=O)([O-])OP(=O)([O-])OC[C@H]1O[C@@H](N2C=NC3=C2N=CN=C3N)[C@H](O)[C@@H]1OP(=O)([O-])[O-]
- NADP(+) (MNXM5; chebi:58349), C21H25N7O17P3, charge -3, SMILES NC(=O)C1=CC=C[N+]([C@@H]2O[C@H](COP(=O)([O-])OP(=O)([O-])OC[C@H]3O[C@@H](N4C=NC5=C4N=CN=C5N)[C@H](OP(=O)([O-])[O-])[C@@H]3O)[C@@H](O)[C@H]2O)=C1
- H(+) (MNXM1; mnx:PROTON), H, charge 1, SMILES [H+]
- NADPH (MNXM738702; chebi:57783), C21H26N7O17P3, charge -4, SMILES NC(=O)C1=CN([C@@H]2O[C@H](COP(=O)([O-])OP(=O)([O-])OC[C@H]3O[C@@H](N4C=NC5=C4N=CN=C5N)[C@H](OP(=O)([O-])[O-])[C@@H]3O)[C@@H](O)[C@H]2O)C=CC1
- (2E,4E)-hexadienoyl-CoA (MNXM82496; chebi:84788), C27H38N7O17P3S, charge -4, SMILES C/C=C/C=C/C(=O)SCCNC(=O)CCNC(=O)[C@H](O)C(C)(C)COP(=O)([O-])OP(=O)([O-])OC[C@H]1O[C@@H](N2C=NC3=C2N=CN=C3N)[C@H](O)[C@@H]1OP(=O)([O-])[O-]

The same reaction in each source database:
- Rhea 44912: (2E,4E)-hexadienoyl-CoA + NADPH + H(+) = (3E)-hexenoyl-CoA + NADP(+)
